Target: UBE2E3
Organism: Homo sapiens
Identifier: Q969T4
Protein name: Ubiquitin-conjugating enzyme E2 E3

Regulation collected from pathway and interaction resources:
- CHUK (Inhibitor of nuclear factor kappa-B kinase subunit alpha) acts on UBE2E3 [HPRD, PhosphoPoint, SPIKE; PMID 9409737, 16713569]
- ACVR1 (Activin receptor type-1) acts on UBE2E3 [HPRD, PhosphoPoint; PMID 15761153]
- RPS27A+UBA1 complex activates UBE2E3 [SIGNOR; PMID 34199813]
- RPS27A+UBA6 complex activates UBE2E3 [SIGNOR; PMID 34199813]
- TGFBR1 (TGF-beta receptor type-1) acts on UBE2E3 [HPRD, PhosphoPoint; PMID 15761153]
- UBA1+UBA52 complex activates UBE2E3 [SIGNOR; PMID 34199813]
- UBA1+UBB complex activates UBE2E3 [SIGNOR; PMID 34199813]
- UBA1+UBC complex activates UBE2E3 [SIGNOR; PMID 34199813]
- UBA52+UBA6 complex activates UBE2E3 [SIGNOR; PMID 34199813]
- UBA6+UBB complex activates UBE2E3 [SIGNOR; PMID 34199813]
- UBA6+UBC complex activates UBE2E3 [SIGNOR; PMID 34199813]
- AR (Androgen receptor) regulates transcription of UBE2E3 [HTRIdb; PMID 20610535]
- FOXP3 (Forkhead box protein P3) regulates transcription of UBE2E3 [HTRIdb; PMID 20554955]
- Binding partners, no direction known: ARID3A [HPRD, Lit-BM-17, SPIKE; PMID 15017387]; ATXN1 [HPRD, IntAct, SPIKE; PMID 16713569, 32814053]; BRCA1 [HINT, Lit-BM-17; PMID 17873885, 19712108, 21965653]; CHFR [HuRI, SPIKE; PMID 19549727]; CNOT4 [HINT, HPRD, Lit-BM-17, SPIKE; PMID 11823428, 15001359, 19690564]; IPO11 [HPRD, Lit-BM-17; PMID 11809816, 15545318]; MID1 [HINT, HuRI, IntAct, Lit-BM-17, SPIKE; PMID 21143188, 19549727, 25416956, 31515488, 32296183]; MID2 [HINT, HuRI; PMID 21143188]; MUL1 [BioGRID, HINT, Lit-BM-17, SPIKE; PMID 32005965, 25224329, 19690564]; OTUB1 [HINT, HuRI, IntAct; PMID 26752685, 33961781, 32296183]; RNF10 [HINT, SPIKE; PMID 33961781, 19549727]; RNF11 [IntAct, SPIKE; PMID 19549727, 32814053]; RNF115 [HuRI, IntAct, SPIKE; PMID 19690564, 32296183]; RNF14 [HINT, Lit-BM-17, SPIKE; PMID 11322894, 19549727]; RNF167 [HINT, Lit-BM-17, SPIKE; PMID 33650289, 19690564, 23414517]; RNF185 [HuRI, IntAct; PMID 19549727, 25416956, 31515488, 32296183]; RNF2 [HuRI, IntAct; PMID 19549727, 32296183]; RNF220 [HINT, IntAct, SPIKE; PMID 33961781, 19549727]; RNF25 [HINT, IntAct, Lit-BM-17; PMID 24901938, 26475854, 33961781, 19549727, 19690564]; RNF4 [HINT, Lit-BM-17, SPIKE; PMID 25960396, 19549727]; RNF5 [HINT, HPRD, HuRI, IntAct, Lit-BM-17, SPIKE; PMID 15545318, 14667819, 19549727, 25416956, 31515488, 32296183, 16713569]; RNF8 [HPRD, Lit-BM-17, SPIKE; PMID 11322894, 16713569]; TRIM39 [HuRI, IntAct, SPIKE; PMID 19549727, 25416956, 31515488]; TRIM50 [HINT, HuRI; PMID 21143188]; WWP2 [HINT, HuRI; PMID 22496338]

Intercellular roles and location: intracellular